Vacuolar basic amino acid transporter 2 (VBA2, YBR293W, UniProt P38358)

Organism: Saccharomyces cerevisiae S288C
Location: Vacuole membrane; Multi-pass membrane protein
General function: Involved in transmembrane transport
Specific function: Transporter required for vacuolar uptake of histidine, arginine and lysine and to a lesser extent tyrosine

Metabolites:
L-Lysine; L-Tyrosine; L-Histidine; L-Arginine; hydron

Gene Ontology:
Process: transmembrane transport; establishment of localization; transport

References:
PMID 7813418, PMID 17322287, PMID 15572352, PMID 16847258